Pathway: tetrahydrofolate interconversion
Organism: Actinobacillus pleuropneumoniae serotype 5b (strain L20)

Class: One-carbon metabolism

Member: Formate--tetrahydrofolate ligase, gene fhs (APL_0466), UniProt A3MZI4, EC 6.3.4.3
  (6S)-5,6,7,8-tetrahydrofolate + formate + ATP = (6R)-10-formyltetrahydrofolate + ADP + phosphate [RHEA:20221]
  Evidence for the pathway: by sequence model
Member: Bifunctional protein FolD, gene folD (APL_0897), UniProt A3N0Q7, EC 1.5.1.5, 3.5.4.9
  (6R)-5,10-methylene-5,6,7,8-tetrahydrofolate + NADP(+) = (6R)-5,10-methenyltetrahydrofolate + NADPH [RHEA:22812]
  (6R)-5,10-methenyltetrahydrofolate + H2O = (6R)-10-formyltetrahydrofolate + H(+) [RHEA:23700]
  Evidence for the pathway: by sequence model
Member: Serine hydroxymethyltransferase, gene glyA (APL_0211), UniProt A3MYT3, EC 2.1.2.1
  (6R)-5,10-methylene-5,6,7,8-tetrahydrofolate + glycine + H2O = (6S)-5,6,7,8-tetrahydrofolate + L-serine [RHEA:15481]
  Cofactors: pyridoxal 5'-phosphate
  Location: Cytoplasm
  Function: Catalyzes the reversible interconversion of serine and glycine with tetrahydrofolate (THF) serving as the one-carbon carrier. This reaction serves as the major source of one-carbon groups required for the biosynthesis of purines, thymidylate, methionine, and other important biomolecules. Also exhibits THF-independent aldolase activity toward beta-hydroxyamino acids, producing glycine and aldehydes, via a retro-aldol mechanism.
  Evidence for the pathway: by sequence model
